oxymatrine
Homo sapiens, Comparative Toxicogenomics Database, MeSH C037573

Oxymatrine results in increased expression of protein:
- BAX, CDH1 (PMID 39419199)
- CAPN2 (PMID 33241020)
- KCNH2 (PMID 23103450)

Oxymatrine results in decreased expression of protein:
- BCL2, CTNNB1, VIM (PMID 39419199)
- DDIT3 (PMID 33241020)

Oxymatrine results in increased cleavage of protein:
- CASP3, CASP9 (PMID 39419199)

Oxymatrine results in increased expression of mRNA:
- DDIT3, RYR1 (PMID 33241020)

Oxymatrine results in decreased phosphorylation of protein:
- MAPK1, MAPK3 (PMID 39419199)

Oxymatrine results in decreased expression of mRNA:
- HSPA5 (PMID 33241020)

Interactions in context:
- oxymatrine inhibits the reaction [sodium arsenite results in increased expression of ACTA2 protein] (PMID 33241020)
- oxymatrine inhibits the reaction [sodium arsenite results in decreased expression of ATP2A1 mRNA] (PMID 33241020)
- [oxymatrine co-treated with sodium arsenite] results in decreased expression of ATP2A2 protein (PMID 33241020)
- oxymatrine analog inhibits the reaction [TNF protein results in decreased expression of BAX protein] (PMID 34459104)
- oxymatrine analog inhibits the reaction [TNF protein results in increased expression of BCL2 protein] (PMID 34459104)
- oxymatrine promotes the reaction [sodium arsenite results in increased expression of CAPN2 protein] (PMID 33241020)
- oxymatrine analog inhibits the reaction [TNF protein results in increased expression of CXCL8 protein] (PMID 34459104)
- oxymatrine inhibits the reaction [sodium arsenite results in increased expression of DDIT3 protein] (PMID 33241020)
- oxymatrine promotes the reaction [sodium arsenite results in increased expression of DDIT3 mRNA] (PMID 33241020)
- oxymatrine inhibits the reaction [sodium arsenite results in increased expression of HSPA5 mRNA] (PMID 33241020)
- oxymatrine inhibits the reaction [sodium arsenite results in increased expression of HSPA5 protein] (PMID 33241020)
- oxymatrine analog inhibits the reaction [TNF protein results in increased expression of IL1B protein] (PMID 34459104)
- oxymatrine analog inhibits the reaction [TNF protein results in increased expression of IL6 protein] (PMID 34459104)
- oxymatrine inhibits the reaction [Arsenic Trioxide results in decreased localization of KCNH2 protein] (PMID 23103450)
- MAP2K1 protein inhibits the reaction [oxymatrine results in decreased phosphorylation of MAPK1 protein] (PMID 39419199)
- MAP2K1 protein inhibits the reaction [oxymatrine results in decreased phosphorylation of MAPK3 protein] (PMID 39419199)
- oxymatrine results in decreased phosphorylation of and results in increased stability of MAP2K1 protein (PMID 39419199)
- oxymatrine analog inhibits the reaction [TNF protein results in increased expression of MMP1 protein] (PMID 34459104)
- oxymatrine analog inhibits the reaction [TNF protein results in increased expression of MMP13 protein] (PMID 34459104)
- oxymatrine analog inhibits the reaction [TNF protein results in increased expression of NOS2 protein] (PMID 34459104)
- oxymatrine analog inhibits the reaction [TNF protein results in increased expression of PTGS2 protein] (PMID 34459104)
- oxymatrine analog inhibits the reaction [TNF protein results in increased expression of RELA protein modified form] (PMID 34459104)
- oxymatrine promotes the reaction [sodium arsenite results in increased expression of RYR1 mRNA] (PMID 33241020)
- oxymatrine inhibits the reaction [sodium arsenite results in increased secretion of TGFB1 protein] (PMID 33241020)

Effects on cell and tissue processes:
- oxymatrine inhibits the reaction [sodium arsenite results in increased apoptotic process], in Hepatic Stellate Cells, Cell Line, Transformed (PMID 33241020)
- oxymatrine results in increased apoptotic process, in Esophagus, Cell Line, Tumor (PMID 39419199)
- MAP2K1 protein inhibits the reaction [oxymatrine results in decreased cell chemotaxis], in Esophagus, Cell Line, Tumor (PMID 39419199)
- oxymatrine results in decreased cell chemotaxis, in Esophagus, Cell Line, Tumor (PMID 39419199)
- oxymatrine results in decreased cell population proliferation, in Skin, Keratinocytes, Cells, Cultured (PMID 28450041)
- oxymatrine results in decreased cell population proliferation, in Esophagus, Cell Line, Tumor (PMID 39419199)
- [oxymatrine results in decreased cell population proliferation] which results in decreased expression of MKI67 protein, in Esophagus, Cell Line, Tumor (PMID 39419199)
- oxymatrine inhibits the reaction [sodium arsenite affects cellular calcium ion homeostasis], in Hepatic Stellate Cells, Cell Line, Transformed (PMID 33241020)
- oxymatrine inhibits the reaction [sodium arsenite results in increased cellular metabolic process], in Hepatic Stellate Cells, Cell Line, Transformed (PMID 33241020)
- oxymatrine results in decreased cellular metabolic process, in Esophagus, Cell Line, Tumor (PMID 39419199)
- oxymatrine inhibits the reaction [[sodium arsenite affects lipid catabolic process] which results in increased abundance of Malondialdehyde], in Hepatic Stellate Cells, Cell Line, Transformed (PMID 33241020)
- oxymatrine analog inhibits the reaction [TNF protein results in increased negative regulation of apoptotic process], in Synoviocytes (PMID 34459104)
- oxymatrine analog inhibits the reaction [TNF protein results in increased positive regulation of cell population proliferation], in Synoviocytes (PMID 34459104)
- oxymatrine results in increased positive regulation of delayed rectifier potassium channel activity, in Myocytes, Cardiac (PMID 23103450)
- oxymatrine results in increased positive regulation of delayed rectifier potassium channel activity, in Cells, Cultured (PMID 23103450)
- oxymatrine analog inhibits the reaction [TNF protein results in increased regulation of MAPK cascade], in Synoviocytes (PMID 34459104)
- oxymatrine inhibits the reaction [sodium arsenite results in increased superoxide dismutase activity], in Hepatic Stellate Cells, Cell Line, Transformed (PMID 33241020)
- MAP2K1 protein inhibits the reaction [oxymatrine results in decreased wound healing, spreading of cells], in Esophagus, Cell Line, Tumor (PMID 39419199)
- oxymatrine results in decreased wound healing, spreading of cells, in Esophagus, Cell Line, Tumor (PMID 39419199)
